Reaction: dTDP-4-oxo-2,6-dideoxy-L-mannose = dTDP 1-ester with 2,6-dideoxy-L-erythro-hexopyranos-3-ulose
Mass and charge balanced.
Compounds:
- dTDP-4-oxo-2,6-dideoxy-L-mannose (MNXM2520; chebi:29724), C16H24N2O14P2, charge 0, SMILES CC1=CN([C@H]2C[C@H](O)[C@@H](COP(=O)(O)OP(=O)(O)O[C@@H]3C[C@H](O)C(=O)[C@H](C)O3)O2)C(=O)NC1=O
- dTDP 1-ester with 2,6-dideoxy-L-erythro-hexopyranos-3-ulose (MNXM5140; chebi:29717), C16H24N2O14P2, charge 0, SMILES CC1=CN([C@H]2C[C@H](O)[C@@H](COP(=O)(O)OP(=O)(O)O[C@@H]3CC(=O)[C@@H](O)[C@H](C)O3)O2)C(=O)NC1=O

The same reaction in each source database:
- ModelSEED: dTDP-4-oxo-2,6-dideoxy-L-mannose = dTDP 1-ester with 2,6-dideoxy-L-erythro-hexopyranos-3-ulose

Names: TDP-4-keto-6-deoxyhexose 3,4-isomerase; R08593
EC numbers: 5.3.1.-
Source identifiers: ModelSEED rxn14295
MetaNetX MNXR137902
